Ackermannviridae homing endonuclease
KEGG ortholog K27229
